Reaction: CMP + an N-acetyl-alpha-neuraminyl-(2->3)-beta-D-galactosyl-(1->4)-N-acetyl-beta-D-glucosaminyl derivative = CMP-N-acetyl-beta-neuraminate + B-D-Gal-14-B-D-NAcGln-Glglycopeptides
Not balanced or not checked.

The same reaction in each source database:
- ModelSEED: CMP-N-acetylneuraminate + B-D-Gal-14-B-D-NAcGln-Glglycopeptides = CMP + alpha-N-Acetylneuraminyl-2,3-beta-D-galactosyl-1,4-N-acetyl-D- glucosaminyl-glycoprotein

Names: CMP-N-acetylneuraminate:beta-D-galactosyl-(1->4)-N-acetyl-D-glucosaminyl-glycoprotein alpha-(2->3)-N-acetylneuraminyltransferase; 2.4.99.6-RXN.c; CMP-N-acetylneuraminate:beta-D-galactosyl-1,4-N-acetyl-D-glucosaminyl-glycoprotein alpha-2,3-N-acetylneuraminyltransferase; N-acetyllactosaminide alpha-2,3-sialyltransferase; SiaT; alpha2->3 sialyltransferase; cytidine monophosphoacetylneuraminate-beta-galactosyl(1->4)acetylglucosaminide alpha2->3-sialyltransferase; sialyltransferase
EC numbers: 2.4.99.6 (Transferred entry: 2.4.3.6)
Source identifiers: ModelSEED rxn17635
MetaNetX MNXR174166
